A KEGG ortholog group

Pathways:
* Oxidative phosphorylation (map00190)
* Metabolic pathways (map01100)
* Cardiac muscle contraction (map04260)
* Thermogenesis (map04714)
* Non-alcoholic fatty liver disease (map04932)
* Alzheimer disease (map05010)
* Parkinson disease (map05012)
* Amyotrophic lateral sclerosis (map05014)
* Huntington disease (map05016)
* Prion disease (map05020)
* Pathways of neurodegeneration - multiple diseases (map05022)
* Chemical carcinogenesis - reactive oxygen species (map05208)
* Diabetic cardiomyopathy (map05415)

Modules:
* Cytochrome c oxidase (M00154)

Diseases:
* Microphthalmia with linear skin defects syndrome (H01904)

This ortholog is cytochrome c oxidase subunit 7b.
KEGG ortholog K02271
Symbol: COX7B

Genes in model organisms:
* Homo sapiens (human): COX7B, COX7B2
* Mus musculus (house mouse): Cox7b, Cox7b2
* Rattus norvegicus (rat): Cox7b2, Cox7b
* Danio rerio (zebrafish): cox7b

Cross-references:
* TC: 3.D.4.11

References:
* Indrieri A et al. Mutations in COX7B cause microphthalmia with linear skin lesions, an unconventional mitochondrial disease. Am J Hum Genet 91:942-9 (2012) doi:10.1016/j.ajhg.2012.09.016
* Sadlock JE et al. Isolation of a cDNA specifying subunit VIIb of human cytochrome c oxidase. Biochim Biophys Acta 1172:223-5 (1993) PMID:8382530
